notexin
Homo sapiens, Comparative Toxicogenomics Database, MeSH C005082

Notexin results in increased secretion of protein:
- CKM, FABP3, TNNI2 (PMID 32294208)
